EC 2.8.2.37: trehalose 2-sulfotransferase

Class: Transferases (EC 2.-.-.-) > Transferring sulfur-containing groups (EC 2.8.-.-) > Sulfotransferases (EC 2.8.2.-)
Reaction catalysed:
- alpha,alpha-trehalose + 3'-phosphoadenylyl sulfate = 2-O-sulfo-alpha,alpha-trehalose + adenosine 3',5'-bisphosphate + H(+)
Rhea reactions: alpha,alpha-trehalose + 3'-phosphoadenylyl sulfate = 2-O-sulfo-alpha,alpha-trehalose + adenosine 3',5'-bisphosphate + H(+) (RHEA:41608)
Comments:
- The sulfation of trehalose in the bacterium Mycobacterium tuberculosis is required for the biosynthesis of sulfolipid-1.
Pathways recorded on its proteins:
- Glycolipid metabolism (3)

Swiss-Prot proteins (3 in 3 organisms):
- Mycobacterium tuberculosis (strain ATCC 25618 / H37Rv): stf0 (O53699)
- Mycobacterium tuberculosis (strain ATCC 35801 / TMC 107 / Erdman): stf0 (A0A0H3L952)
- Mycolicibacterium smegmatis (strain ATCC 700084 / mc(2)155) (Mycobacterium smegmatis): stf0 (A0QQ53)
